The dopamine synthesis pathway begins with the amino acid tyrosine
Neuroimaging of the Dopamine/Reward System in Adolescent Drug Use. Monique Ernst, et al. CNS Spectr. ;20(4):427-441. PMC4560964, F1

The dopamine synthesis pathway begins with the amino acid tyrosine. Through enzymatic actions, tyrosine is converted to L-Dopa and then to Dopamine.
